Fragment of integrin signaling pathway diagram (source: https://pantherdb
The Fish Collagen Supplementation and Proteomic Features in Healthy Women—A Crossover Study. Marta Stelmach-Mardas, et al. Nutrients. 2025 Oct;17(19). PMC12525885, F3

Fragment of integrin signaling pathway diagram (source: https://pantherdb.org). Collagen and actin (protein identified in this study) are marked with red circles
